iECS88_1305: Membrane Lipid Metabolism
Organism: Escherichia coli S88
52 reactions and 15 genes.

reaction | equation | compartment | EC | gene rule | PMID
Acyl-CoA dehydrogenase (butanoyl-CoA) | Butanoyl-CoA + Flavin adenine dinucleotide oxidized <-> Crotonoyl-CoA + Flavin adenine dinucleotide reduced | cytosol | 1.3.99.3, 1.3.8.1, 1.3.99.-, 1.3.3.6, 1.3.8.7 | fadE [ECS88_0258] | -
3-hydroxyacyl-CoA dehydratase (3-hydroxybutanoyl-CoA) | (S)-3-Hydroxybutanoyl-CoA <-> Crotonoyl-CoA + H2O | cytosol | 4.2.1.150, 4.2.1.17, 4.2.1.55 | fadB [ECS88_4294] or yfcX [ECS88_2488] | -
Acyl-CoA dehydrogenase (hexanoyl-CoA) | Flavin adenine dinucleotide oxidized + Hexanoyl-CoA (n-C6:0CoA) <-> Flavin adenine dinucleotide reduced + Trans-Hex-2-enoyl-CoA | cytosol | 1.3.99.3 | fadE [ECS88_0258] | -
3-hydroxyacyl-CoA dehydratase (3-hydroxyhexanoyl-CoA) | (S)-3-Hydroxyhexanoyl-CoA <-> H2O + Trans-Hex-2-enoyl-CoA | cytosol | 4.2.1.17, 4.2.1.74 | fadB [ECS88_4294] or yfcX [ECS88_2488] | -
Acyl-CoA dehydrogenase (octanoyl-CoA) | Flavin adenine dinucleotide oxidized + Octanoyl-CoA (n-C8:0CoA) <-> Flavin adenine dinucleotide reduced + Trans-Oct-2-enoyl-CoA | cytosol | 1.3.99.3, 1.3.99.-, 1.3.3.6, 1.3.8.8, 1.3.8.7 | fadE [ECS88_0258] | -
3-hydroxyacyl-CoA dehydratase (3-hydroxyoctanoyl-CoA) | (S)-3-Hydroxyoctanoyl-CoA <-> H2O + Trans-Oct-2-enoyl-CoA | cytosol | 4.2.1.17, 4.2.1.74 | fadB [ECS88_4294] or yfcX [ECS88_2488] | -
Acyl-CoA dehydrogenase (decanoyl-CoA) | Decanoyl-CoA (n-C10:0CoA) + Flavin adenine dinucleotide oxidized <-> Trans-Dec-2-enoyl-CoA + Flavin adenine dinucleotide reduced | cytosol | 1.3.99.3 | fadE [ECS88_0258] | -
3-hydroxyacyl-CoA dehydratase (3-hydroxydecanoyl-CoA) | (S)-3-Hydroxydecanoyl-CoA <-> Trans-Dec-2-enoyl-CoA + H2O | cytosol | 4.2.1.17, 4.2.1.74 | fadB [ECS88_4294] or yfcX [ECS88_2488] | -
Acyl-CoA dehydrogenase (dodecanoyl-CoA) | Dodecanoyl-CoA (n-C12:0CoA) + Flavin adenine dinucleotide oxidized <-> Trans-Dodec-2-enoyl-CoA + Flavin adenine dinucleotide reduced | cytosol | 1.3.99.3, 1.3.99.-, 1.3.3.6, 1.3.8.8, 1.3.8.7 | fadE [ECS88_0258] | -
3-hydroxyacyl-CoA dehydratase (3-hydroxydodecanoyl-CoA) | (S)-3-Hydroxydodecanoyl-CoA <-> Trans-Dodec-2-enoyl-CoA + H2O | cytosol | 4.2.1.17, 4.2.1.74 | fadB [ECS88_4294] or yfcX [ECS88_2488] | -
Acyl-CoA dehydrogenase (tetradecanoyl-CoA) | Flavin adenine dinucleotide oxidized + Tetradecanoyl-CoA (n-C14:0CoA) <-> Flavin adenine dinucleotide reduced + Trans-Tetradec-2-enoyl-CoA | cytosol | 1.3.99.3, 1.3.8.9, 1.3.99.-, 1.3.3.6, 1.3.8.8, 1.3.8.7 | fadE [ECS88_0258] | -
3-cis-2-trans-enoyl-CoA isomerase | Tetradecenoyl-CoA (n-C14:1CoA) <-> Trans-Tetradec-2-enoyl-CoA | cytosol | 5.3.3.8 | fadB [ECS88_4294] | -
3-hydroxyacyl-CoA dehydratase (3-hydroxytetradecanoyl-CoA) | (S)-3-Hydroxytetradecanoyl-CoA <-> H2O + Trans-Tetradec-2-enoyl-CoA | cytosol | 4.2.1.17, 4.2.1.74 | fadB [ECS88_4294] or yfcX [ECS88_2488] | -
Acyl-CoA dehydrogenase (octadecanoyl-CoA) | Flavin adenine dinucleotide oxidized + Stearoyl-CoA (n-C18:0CoA) <-> Flavin adenine dinucleotide reduced + Trans-Octadec-2-enoyl-CoA | cytosol | - | fadE [ECS88_0258] | -
3-cis-2-trans-enoyl-CoA isomerase | Octadecenoyl-CoA (n-C18:1CoA) <-> Trans-Octadec-2-enoyl-CoA | cytosol | 5.3.3.8 | fadB [ECS88_4294] | -
3-hydroxyacyl-CoA dehydratase (3-hydroxyoctadecanoyl-CoA) | (S)-3-Hydroxyoctadecanoyl-CoA <-> H2O + Trans-Octadec-2-enoyl-CoA | cytosol | 4.2.1.134, 4.2.1.17 | fadB [ECS88_4294] or yfcX [ECS88_2488] | -
3-cis-2-trans-enoyl-CoA isomerase | Hexadecenoyl-CoA (n-C16:1CoA) <-> Trans-Hexadec-2-enoyl-CoA | cytosol | 5.3.3.8 | fadB [ECS88_4294] | -
Acyl-CoA dehydrogenase (hexadecanoyl-CoA) | Flavin adenine dinucleotide oxidized + Palmitoyl-CoA (n-C16:0CoA) <-> Flavin adenine dinucleotide reduced + Trans-Hexadec-2-enoyl-CoA | cytosol | 1.3.99.3, 1.3.8.9, 1.3.99.-, 1.3.3.6, 1.3.8.8, 1.3.8.7 | fadE [ECS88_0258] | -
3-hydroxyacyl-CoA dehydratase (3-hydroxyhexadecanoyl-CoA) | (S)-3-Hydroxyhexadecanoyl-CoA <-> H2O + Trans-Hexadec-2-enoyl-CoA | cytosol | 4.2.1.17, 4.2.1.74 | fadB [ECS88_4294] or yfcX [ECS88_2488] | -
3-cis-2-trans-enoyl-CoA isomerase | Octadecenoyl-CoA (n-C18:1CoA) -> Trans-Octadec-2-enoyl-CoA | cytosol | 5.3.3.8 | fadB [ECS88_4294] | -
3-cis-2-trans-enoyl-CoA isomerase | Hexadecenoyl-CoA (n-C16:1CoA) -> Trans-Hexadec-2-enoyl-CoA | cytosol | 5.3.3.8 | fadB [ECS88_4294] | -
3-cis-2-trans-enoyl-CoA isomerase | Tetradecenoyl-CoA (n-C14:1CoA) -> Trans-Tetradec-2-enoyl-CoA | cytosol | 5.3.3.8 | fadB [ECS88_4294] | -
Acetyl-CoA C-acetyltransferase | 2 Acetyl-CoA <-> Acetoacetyl-CoA + Coenzyme A | cytosol | 2.3.1.9 | atoB [ECS88_2373] or yfcY [ECS88_2489] or fadA [ECS88_4293] | -
3-hydroxyacyl-CoA dehydrogenase (acetoacetyl-CoA) | Acetoacetyl-CoA + H+ + Nicotinamide adenine dinucleotide - reduced <-> (S)-3-Hydroxybutanoyl-CoA + Nicotinamide adenine dinucleotide | cytosol | 1.1.1.35 | fadB [ECS88_4294] or yfcX [ECS88_2488] | -
3-hydroxyacyl-CoA dehydrogenase (acetoacetyl-CoA) | (S)-3-Hydroxybutanoyl-CoA + Nicotinamide adenine dinucleotide -> Acetoacetyl-CoA + H+ + Nicotinamide adenine dinucleotide - reduced | cytosol | 1.1.1.35 | fadB [ECS88_4294] or yfcX [ECS88_2488] | -
Acetyl-CoA C-acyltransferase (butanoyl-CoA) (r) | Acetyl-CoA + Butanoyl-CoA <-> 3-Oxohexanoyl-CoA + Coenzyme A | cytosol | 2.3.1.9, 2.3.1.16 | yfcY [ECS88_2489] or fadA [ECS88_4293] | -
3-hydroxyacyl-CoA dehydrogenase (3-oxohexanoyl-CoA) | 3-Oxohexanoyl-CoA + H+ + Nicotinamide adenine dinucleotide - reduced <-> (S)-3-Hydroxyhexanoyl-CoA + Nicotinamide adenine dinucleotide | cytosol | 1.1.1.35, 1.1.1.211 | fadB [ECS88_4294] or yfcX [ECS88_2488] | -
3-hydroxyacyl-CoA dehydrogenase (3-oxohexanoyl-CoA) | (S)-3-Hydroxyhexanoyl-CoA + Nicotinamide adenine dinucleotide -> 3-Oxohexanoyl-CoA + H+ + Nicotinamide adenine dinucleotide - reduced | cytosol | 1.1.1.35, 1.1.1.211 | fadB [ECS88_4294] or yfcX [ECS88_2488] | -
Acetyl-CoA C-acyltransferase (hexanoyl-CoA) (r) | Acetyl-CoA + Hexanoyl-CoA (n-C6:0CoA) <-> 3-Oxooctanoyl-CoA + Coenzyme A | cytosol | 2.3.1.9 | yfcY [ECS88_2489] or fadA [ECS88_4293] | -
3-hydroxyacyl-CoA dehydrogenase (3-oxooctanoyl-CoA) | 3-Oxooctanoyl-CoA + H+ + Nicotinamide adenine dinucleotide - reduced <-> (S)-3-Hydroxyoctanoyl-CoA + Nicotinamide adenine dinucleotide | cytosol | 1.1.1.35, 1.1.1.211 | fadB [ECS88_4294] or yfcX [ECS88_2488] | -
3-hydroxyacyl-CoA dehydrogenase (3-oxooctanoyl-CoA) | (S)-3-Hydroxyoctanoyl-CoA + Nicotinamide adenine dinucleotide -> 3-Oxooctanoyl-CoA + H+ + Nicotinamide adenine dinucleotide - reduced | cytosol | 1.1.1.35, 1.1.1.211 | yfcX [ECS88_2488] or fadB [ECS88_4294] | -
Acetyl-CoA C-acyltransferase (octanoyl-CoA) (r) | Acetyl-CoA + Octanoyl-CoA (n-C8:0CoA) <-> 3-Oxodecanoyl-CoA + Coenzyme A | cytosol | 2.3.1.9, 2.3.1.16 | yfcY [ECS88_2489] or fadA [ECS88_4293] | -
3-hydroxyacyl-CoA dehydrogenase (3-oxodecanoyl-CoA) | 3-Oxodecanoyl-CoA + H+ + Nicotinamide adenine dinucleotide - reduced <-> (S)-3-Hydroxydecanoyl-CoA + Nicotinamide adenine dinucleotide | cytosol | 1.1.1.35, 1.1.1.211 | fadB [ECS88_4294] or yfcX [ECS88_2488] | -
3-hydroxyacyl-CoA dehydrogenase (3-oxodecanoyl-CoA) | (S)-3-Hydroxydecanoyl-CoA + Nicotinamide adenine dinucleotide -> 3-Oxodecanoyl-CoA + H+ + Nicotinamide adenine dinucleotide - reduced | cytosol | 1.1.1.35, 1.1.1.211 | fadB [ECS88_4294] or yfcX [ECS88_2488] | -
Acetyl-CoA C-acyltransferase (decanoyl-CoA) (r) | Acetyl-CoA + Decanoyl-CoA (n-C10:0CoA) <-> 3-Oxododecanoyl-CoA + Coenzyme A | cytosol | 2.3.1.9 | yfcY [ECS88_2489] or fadA [ECS88_4293] | -
3-hydroxyacyl-CoA dehydrogenase (3-oxododecanoyl-CoA) | 3-Oxododecanoyl-CoA + H+ + Nicotinamide adenine dinucleotide - reduced <-> (S)-3-Hydroxydodecanoyl-CoA + Nicotinamide adenine dinucleotide | cytosol | 1.1.1.35, 1.1.1.211 | fadB [ECS88_4294] or yfcX [ECS88_2488] | -
3-hydroxyacyl-CoA dehydrogenase (3-oxododecanoyl-CoA) | (S)-3-Hydroxydodecanoyl-CoA + Nicotinamide adenine dinucleotide -> 3-Oxododecanoyl-CoA + H+ + Nicotinamide adenine dinucleotide - reduced | cytosol | 1.1.1.35, 1.1.1.211 | fadB [ECS88_4294] or yfcX [ECS88_2488] | -
Acetyl-CoA C-acyltransferase (dodecanoyl-CoA) (r) | Acetyl-CoA + Dodecanoyl-CoA (n-C12:0CoA) <-> 3-Oxotetradecanoyl-CoA + Coenzyme A | cytosol | 2.3.1.9, 2.3.1.16 | yfcY [ECS88_2489] or fadA [ECS88_4293] | -
3-hydroxyacyl-CoA dehydrogenase (3-oxotetradecanoyl-CoA) | 3-Oxotetradecanoyl-CoA + H+ + Nicotinamide adenine dinucleotide - reduced <-> (S)-3-Hydroxytetradecanoyl-CoA + Nicotinamide adenine dinucleotide | cytosol | 1.1.1.35, 1.1.1.211 | fadB [ECS88_4294] or yfcX [ECS88_2488] | -
3-hydroxyacyl-CoA dehydrogenase (3-oxotetradecanoyl-CoA) | (S)-3-Hydroxytetradecanoyl-CoA + Nicotinamide adenine dinucleotide -> 3-Oxotetradecanoyl-CoA + H+ + Nicotinamide adenine dinucleotide - reduced | cytosol | 1.1.1.35, 1.1.1.211 | fadB [ECS88_4294] or yfcX [ECS88_2488] | -
Acetyl-CoA C-acyltransferase (tetradecanoyl-CoA) (r) | Acetyl-CoA + Tetradecanoyl-CoA (n-C14:0CoA) <-> 3-Oxohexadecanoyl-CoA + Coenzyme A | cytosol | 2.3.1.9, 2.3.1.16, 2.3.1.155 | yfcY [ECS88_2489] or fadA [ECS88_4293] | -
3-hydroxyacyl-CoA dehydrogenase (3-oxohexadecanoyl-CoA) | 3-Oxohexadecanoyl-CoA + H+ + Nicotinamide adenine dinucleotide - reduced <-> (S)-3-Hydroxyhexadecanoyl-CoA + Nicotinamide adenine dinucleotide | cytosol | 1.1.1.35, 1.1.1.211 | fadB [ECS88_4294] or yfcX [ECS88_2488] | -
3-hydroxyacyl-CoA dehydrogenase (3-oxohexadecanoyl-CoA) | (S)-3-Hydroxyhexadecanoyl-CoA + Nicotinamide adenine dinucleotide -> 3-Oxohexadecanoyl-CoA + H+ + Nicotinamide adenine dinucleotide - reduced | cytosol | 1.1.1.35, 1.1.1.211 | fadB [ECS88_4294] or yfcX [ECS88_2488] | -
Acetyl-CoA acyltransferase (hexadecanoyl-CoA), (r) | 3-Oxooctadecanoyl-CoA + Coenzyme A <-> Acetyl-CoA + Palmitoyl-CoA (n-C16:0CoA) | cytosol | - | yfcY [ECS88_2489] or fadA [ECS88_4293] | -
Acetyl-CoA carboxylase | Acetyl-CoA + ATP + Bicarbonate -> ADP + H+ + Malonyl CoA + Phosphate | cytosol | 6.4.1.2 | accA [ECS88_0196] and accD [ECS88_2463] and accB [ECS88_3631] and accC [ECS88_3632] | -
Malonyl-CoA-ACP transacylase | Acyl carrier protein + Malonyl CoA <-> Coenzyme A + Malonyl-[acyl-carrier protein] | cytosol | 2.3.1.85, 2.3.1.86, 2.3.1.0, 2.3.1.39, 2.3.1.- | acpP [ECS88_1108] and fabD [ECS88_1106] | -
Beta-ketoacyl-ACP synthase | Acetyl-ACP + H+ + Malonyl-[acyl-carrier protein] -> Acyl carrier protein + Acetoacetyl-ACP + CO2 | cytosol | 2.3.1.180, 2.3.1.85, 2.3.1.86, 2.3.1.179, 2.3.1.-, 2.3.1.41 | fabB [ECS88_2471] or fabF [ECS88_1109] | -
Acetyl-CoA ACP transacylase | Acyl carrier protein + Acetyl-CoA <-> Acetyl-ACP + Coenzyme A | cytosol | 2.3.1.180, 2.3.1.85, 2.3.1.86, 2.3.1.179, 2.3.1.-, 2.3.1.38, 2.3.1.41 | acpP [ECS88_1108] and fabH [ECS88_1105] | -
Beta-ketoacyl-ACP synthase (2) | Acetyl-CoA + H+ + Malonyl-[acyl-carrier protein] -> Acetoacetyl-ACP + CO2 + Coenzyme A | cytosol | 2.3.1.180 | fabH [ECS88_1105] | -
Malonyl-ACP decarboxylase | H+ + Malonyl-[acyl-carrier protein] -> Acetyl-ACP + CO2 | cytosol | 4.1.1.87 | fabB [ECS88_2471] | -
3-hydroxyacyl-CoA dehydrogenase (3-oxooctadecanoyl-CoA), peroxisomal | 3-Oxooctadecanoyl-CoA + H+ + Nicotinamide adenine dinucleotide - reduced <-> (S)-3-Hydroxyoctadecanoyl-CoA + Nicotinamide adenine dinucleotide | cytosol | 1.1.1.35 | fadB [ECS88_4294] or yfcX [ECS88_2488] | -
3-hydroxyacyl-CoA dehydrogenase (3-oxooctadecanoyl-CoA) | (S)-3-Hydroxyoctadecanoyl-CoA + Nicotinamide adenine dinucleotide -> 3-Oxooctadecanoyl-CoA + H+ + Nicotinamide adenine dinucleotide - reduced | cytosol | 1.1.1.35 | fadB [ECS88_4294] or yfcX [ECS88_2488] | -